Curated chemical-gene interactions, Comparative Toxicogenomics Database
Organism: Cavia

Effects on cell and tissue processes:
- the compound inhibits the reaction [Halothane results in increased membrane lipid catabolic process], in Liver (PMID 3187193)

Compound: phenyl-N-tert-butylnitrone (MeSH C029217)
